EC 1.3.5.5: 15-cis-phytoene desaturase

Reaction catalysed:
- 2 a plastoquinone + 15-cis-phytoene = 9,9',15-tri-cis-zeta-carotene + 2 a plastoquinol
Other names: PDS; phytoene desaturase; plant-type phytoene desaturase
Comments:
- This enzyme is involved in carotenoid biosynthesis in plants and cyanobacteria.
- The enzyme from Synechococcus can also use NAD(+) and NADP(+) as electron acceptor under anaerobic conditions.
- The enzyme from Gentiana lutea shows no activity with NAD(+) or NADP(+).
Class: Oxidoreductases (EC 1.-.-.-) > Acting on the CH-CH group of donors (EC 1.3.-.-) > With a quinone or related compound as acceptor (EC 1.3.5.-)
Rhea reactions: 2 plastoquinone-9 + 15-cis-phytoene = 2 plastoquinol-9 + 9,9',15-tri-cis-zeta-carotene (RHEA:30175); 2 a plastoquinone + 15-cis-phytoene = 9,9',15-tri-cis-zeta-carotene + 2 a plastoquinol (RHEA:30287)
Cofactors recorded on its proteins: FAD (9)
Pathways recorded on its proteins:
- Carotenoid biosynthesis; lycopene biosynthesis (10)

Swiss-Prot proteins (10 in 10 organisms):
- Arabidopsis thaliana (Mouse-ear cress): PDS (Q07356)
- Capsicum annuum (Capsicum pepper): PDS (P80093)
- Glycine max (Soybean) (Glycine hispida): PDS1 (P28553)
- Narcissus pseudonarcissus (Daffodil): PDS1 (Q40406)
- Oncidium hybrid cultivar (Orchid): PDS (C3VEP9)
- Oryza sativa subsp. indica (Rice): PDS1 (A2XDA1)
- Oryza sativa subsp. japonica (Rice): PDS (Q0DUI8)
- Solanum lycopersicum (Tomato) (Lycopersicon esculentum): PDS (P28554)
- Synechococcus elongatus (strain ATCC 33912 / PCC 7942 / FACHB-805) (Anacystis nidulans R2): pds (P26294)
- Zea mays (Maize): PDS1 (P49086)
